Organism: Homo sapiens

Receptors in cell-cell communication lists:
1. IL8R A/B: listed by Kirouac 2010

Ligand: CXCL6 (granulocyte chemotactic protein 2)